MNXR165344: reaction in the MetaNetX namespace

Reaction: GDP (MNXM1103285) + H(+) (MNXM1) + an alpha-D-Man-(1->2)-alpha-D-Man-3-O-(Ser/Thr)-[protein] (MNXM743924) = GDP-alpha-D-mannose (MNXM1104188) + a 3-O-(alpha-D-mannosyl)-(Ser/Thr)-[protein] (MNXM166772)
Mass and charge balanced.
Compounds:
- GDP (MNXM1103285; chebi:58189), C10H12N5O11P2, charge -3, SMILES NC1=NC2=C(N=CN2[C@@H]2O[C@H](COP(=O)([O-])OP(=O)([O-])[O-])[C@@H](O)[C@H]2O)C(=O)N1
- H(+) (MNXM1; mnx:PROTON), H, charge 1, SMILES [H+]
- an alpha-D-Man-(1->2)-alpha-D-Man-3-O-(Ser/Thr)-[protein] (MNXM743924; metacycM:Man-12-Man-Proteins), C15H24NO12*3, charge 0, SMILES [*]N[C@H](C([*])=O)C([*])O[C@H]1O[C@H](CO)[C@@H](O)[C@H](O)[C@@H]1O[C@H]1O[C@H](CO)[C@@H](O)[C@H](O)[C@@H]1O
- GDP-alpha-D-mannose (MNXM1104188; chebi:57527), C16H23N5O16P2, charge -2, SMILES NC1=NC2=C(N=CN2[C@@H]2O[C@H](COP(=O)([O-])OP(=O)([O-])O[C@H]3O[C@H](CO)[C@@H](O)[C@H](O)[C@@H]3O)[C@@H](O)[C@H]2O)C(=O)N1
- a 3-O-(alpha-D-mannosyl)-(Ser/Thr)-[protein] (MNXM166772; metacycM:O-D-MANNOSYL-PROTEIN), C9H14NO7*3, charge 0, SMILES [*]N[C@H](C([*])=O)C([*])O[C@H]1O[C@H](CO)[C@@H](O)[C@H](O)[C@@H]1O
EC numbers: 2.4.1

The same reaction in each source database:
- MetaCyc RXN3O-9783: GDP-alpha-D-mannose + a 3-O-(alpha-D-mannosyl)-(Ser/Thr)-[protein] => an alpha-D-Man-(1->2)-alpha-D-Man-3-O-(Ser/Thr)-[protein] + GDP + H+
